GTF2E1
Organism: Homo sapiens
Identifier: P29083
Protein name: General transcription factor IIE subunit 1

Regulation collected from pathway and interaction resources:
- TRIM24 (Transcription intermediary factor 1-alpha) acts on GTF2E1 [HPRD, PhosphoPoint; PMID 9632676]
- Signalling regulators without a cited paper, each activates GTF2E1: ACTB, AKT1, ARID1A, NF1, SMARCA4, SMARCB1, SMARCC1, SMARCC2, SMARCD1, SMARCE1 [Wang]
- AR (Androgen receptor) regulates transcription of GTF2E1 [HTRIdb; PMID 20610535]
- Binding partners, no direction known: ERCC2 [HINT, Wang; PMID 25492609, 27193682, 31110295, 33795473, 33958484, 36201575]; ERCC3 [HINT, HPRD, Wang; PMID 25492609, 31110295, 33902107, 37148879, 7926747, 8152490]; GTF2A1 [HPRD, Wang; PMID 11509574]; GTF2A2 [HPRD, Wang; PMID 11509574]; GTF2B [HINT, HPRD, Wang; PMID 11113176, 25492609, 33707221, 33958484, 9159119]; GTF2E2 [HINT, HPRD, HuRI, IntAct, Lit-BM-17, SPIKE, Wang; PMID 11113176, 12665589, 16547462, 25492609, 27193682, 27639436, 31110295, 33707221, 33795473, 33902107, 33958484, 33961781, 36201575, 37148879, 38127763, 38604172, 7926747, 9677423, 9836642, 32296183, 17643375]; GTF2F1 [HINT, Wang; PMID 25492609, 7926747, 9159119]; GTF2F2 [HINT, HPRD; PMID 11113176, 25492609, 33707221, 38604172, 7926747]; GTF2H1 [DIP, DOMINO, HINT, HPRD, HuRI, IntAct, Lit-BM-17, SPIKE, Wang; PMID 18160537, 18354501, 25492609, 31110295, 33958484, 11113176, 32296183]; GTF2H2 [HINT, Wang; PMID 25492609, 31110295]; GTF2H4 [HINT, HPRD, Wang; PMID 33902107, 37148879, 9159119, 11113176]; POLR2A [HINT, Wang; PMID 27193682, 31110295, 33707221, 33795473, 7926747, 9159119]; TAF6 [HINT, HPRD, Wang; PMID 7667268, 7926747]; TBP [HINT, HPRD, SPIKE, Wang; PMID 25492609, 7926747, 9159119, 11113176, 16713569]; TLE5 [HPRD, SPIKE; PMID 11416139, 16713569]

Intercellular roles and location: intracellular